A compound

Properties:
Formula: C27H52NO9PR

Reactions:
1-Acyl-2-oleoyl-sn-glycero-3-phosphocholine + Oxygen + NADH + H+ <=> this compound + NAD+ + H2O (R03476)

Classification:
Lipids > GP  Glycerophospholipids > GP20 Oxidized glycerophospholipids > GP2001 Oxidized glycerophosphocholines

This compound is 1-Acyl-2-[(S)-12-hydroxyoleoyl]-sn-glycero-3-phosphocholine.
KEGG compound C04792

Comment:
Generic compound in reaction hierarchy

Cross-references:
PubChem: 7355
ChEBI: 16999
